Ortholog: beta-1,6-glucosyltransferase
KEGG ortholog K25890
Symbol: aceP

Pathways:
Exopolysaccharide biosynthesis (map00543)
